Organism: Photorhabdus laumondii subsp. laumondii (strain DSM 15139 / CIP 105565 / TT01) (Photorhabdus luminescens subsp. laumondii)

Member: Bifunctional protein FolD, gene folD (plu4317), UniProt Q7MZH1, EC 1.5.1.5, 3.5.4.9
  (6R)-5,10-methylene-5,6,7,8-tetrahydrofolate + NADP(+) = (6R)-5,10-methenyltetrahydrofolate + NADPH [RHEA:22812]
  (6R)-5,10-methenyltetrahydrofolate + H2O = (6R)-10-formyltetrahydrofolate + H(+) [RHEA:23700]
  Evidence for the pathway: by sequence model
Member: Serine hydroxymethyltransferase, gene glyA (plu3291), UniProt Q7N216, EC 2.1.2.1
  (6R)-5,10-methylene-5,6,7,8-tetrahydrofolate + glycine + H2O = (6S)-5,6,7,8-tetrahydrofolate + L-serine [RHEA:15481]
  Cofactors: pyridoxal 5'-phosphate
  Location: Cytoplasm
  Function: Catalyzes the reversible interconversion of serine and glycine with tetrahydrofolate (THF) serving as the one-carbon carrier. This reaction serves as the major source of one-carbon groups required for the biosynthesis of purines, thymidylate, methionine, and other important biomolecules. Also exhibits THF-independent aldolase activity toward beta-hydroxyamino acids, producing glycine and aldehydes, via a retro-aldol mechanism.
  Evidence for the pathway: by sequence model

Pathway: tetrahydrofolate interconversion (one-carbon metabolism) in Photorhabdus laumondii subsp. laumondii (strain DSM 15139 / CIP 105565 / TT01) (Photorhabdus luminescens subsp. laumondii).
